LCAT (Homo sapiens): relations recorded in KEGG
Pathway Commons derived these pairs by rule from the database's reactions. Any PMIDs belong to those reactions, and may not test the pair.

LCAT catalyses a step that follows the step catalysed by PLAAT3; SGMS1; SGMS2.